Pathway: oxidative phosphorylation
Organism: Scaphirhynchus platorynchus (Shovelnose sturgeon) (Acipenser platorynchus)

Class: Energy metabolism

Member: Cytochrome c oxidase subunit 1, gene mt-co1, UniProt P29654, EC 7.1.1.9
  4 Fe(II)-[cytochrome c] + O2 + 8 H(+)(in) => 4 Fe(III)-[cytochrome c] + 2 H2O + 4 H(+)(out) [RHEA:11436]
  Cofactors: heme, Cu cation
  Location: Mitochondrion inner membrane; Multi-pass membrane protein
  Function: Component of the cytochrome c oxidase, the last enzyme in the mitochondrial electron transport chain which drives oxidative phosphorylation. The respiratory chain contains 3 multisubunit complexes succinate dehydrogenase (complex II, CII), ubiquinol-cytochrome c oxidoreductase (cytochrome b-c1 complex, complex III, CIII) and cytochrome c oxidase (complex IV, CIV), that cooperate to transfer electrons derived from NADH and succinate to molecular oxygen, creating an electrochemical gradient over the inner membrane that drives transmembrane transport and the ATP synthase. Cytochrome c oxidase is the component of the respiratory chain that catalyzes the reduction of oxygen to water. Electrons originating from reduced cytochrome c in the intermembrane space (IMS) are transferred via the dinuclear copper A center (CU(A)) of subunit 2 and heme A of subunit 1 to the active site in subunit 1, a binuclear center (BNC) formed by heme A3 and copper B (CU(B)). The BNC reduces molecular oxygen to 2 water molecules using 4 electrons from cytochrome c in the IMS and 4 protons from the mitochondrial matrix.
  Evidence for the pathway: by similarity
